Fructoselysine 6-phosphate (cpd16277) in ModelSEED biochemistry

formula C12H24N2O10P, charge -1, mass 388.0; SMILES [NH3+][C@@H](CCCC[NH2+]CC(=O)[C@@H](O)[C@H](O)[C@H](O)COP(=O)([O-])[O-])C(=O)[O-]; InChIKey ZICZRZZPXBCXCE-AYHFEMFVSA-M

Synonyms: (2S)-2-ammonio-6-{[(3S,4R,5R)-3,4,5-trihydroxy-2-oxo-6-(phosphonatooxy)hexyl]ammonio}hexanoate; (2S)-2-azaniumyl-6-{[(3S,4R,5R)-3,4,5-trihydroxy-2-oxo-6-(phosphonatooxy)hexyl]azaniumyl}hexanoate; N6-(1-deoxy-6-O-phospho-D-fructos-1-yl)-L-lysine; N(6)-(6-phospho-D-fructosyl)-L-lysine; N6-(6-phospho-D-fructosyl)-L-lysine; fructose L-lysine-6-phosphate; fructoselysine-6-P; fructoselysine-6-phosphate

KEGG C16489; MetaCyc FRUCTOSELYSINE-6-PHOSPHATE; ChEBI 61392

Formed in:
- ATP + fructoselysine <=> ADP + H+ + Fructoselysine 6-phosphate (rxn11510, EC 2.7.1.-, 2.7.1.218)
- H+ [inside] + fructoselysine [outside] + PTSH-PHOSPHORYLATED [inside] <=> Fructoselysine 6-phosphate [inside] + Protein-Histidines [inside] (rxn58769)
Consumed in:
- H2O + Fructoselysine 6-phosphate <=> L-Lysine + D-glucose-6-phosphate (rxn11511, EC 3.5.-.-)
- H2O + Fructoselysine 6-phosphate <=> L-Lysine + alpha-D-Glucose 6-phosphate (rxn15721, EC 3.5.-.-)
- H2O + Fructoselysine 6-phosphate <=> D-Lysine + alpha-D-Glucose 6-phosphate (rxn15722, EC 3.5.-.-)
- H2O + Fructoselysine 6-phosphate <=> L-Lysine + beta-D-Glucose 6-phosphate (rxn15723, EC 3.5.-.-)
- H2O + Fructoselysine 6-phosphate <=> D-Lysine + beta-D-Glucose 6-phosphate (rxn15724, EC 3.5.-.-)